Kinase: Epha4 (Eph receptor A4)
Species: Mus musculus
Database: PhosphoSitePlus kinase-substrate dataset
Notation: residue and position, then seven residues on each side, with modifiable residues in lower case

Substrates (2):
- Epha4 (Eph receptor A4): Y779 EDDPEAAyttRGGKI in PK_Tyr_Ser-Thr (in vitro); Y928 QAIKMDRyKDNFTAA in SAM_2 (in vitro)
- Ngef (neuronal guanine nucleotide exchange factor): Y177 IEQIGLLyQEyRDKS (in vitro, human kinase)
